qrfprb (ZFIN:ZDB-GENE-131125-15)
GO-CAM causal activity model. Organism: Danio rerio.

Annotated activities:
- qrfprb acts causally upstream of or within sleep [genetic interaction: PMID 26865608]
- qrfprb acts causally upstream of or within locomotory behavior [genetic interaction: PMID 26865608]